MNXR191936: reaction in the MetaNetX namespace

Reaction: (2S,4R,5S,6R)-6-(hydroxymethyl)oxane-2,4,5-triol (MNXM1107110) [side 1] = (2S,4R,5S,6R)-6-(hydroxymethyl)oxane-2,4,5-triol (MNXM1107110) [side 2]
Mass and charge balanced. Transport between compartments.
Compounds:
- (2S,4R,5S,6R)-6-(hydroxymethyl)oxane-2,4,5-triol (MNXM1107110; chebi:125684), C6H12O5, charge 0, SMILES OC[C@H]1O[C@H](O)C[C@@H](O)[C@@H]1O

The same reaction in each source database:
- SABIO-RK 11583: 2-Deoxyglucose [inside] <=> 2-Deoxyglucose [outside]
